A biochemical reaction

## Equation
S-Adenosyl-L-methionine + L-Noradrenaline <=> S-Adenosyl-L-homocysteine + L-Adrenaline

## Compounds
S-Adenosyl-L-methionine (C00019, C15H22N6O5S)
S-Adenosyl-L-homocysteine (C00021, C14H20N6O5S)
L-Noradrenaline (C00547, C8H11NO3)
L-Adrenaline (C00788, C9H13NO3)

## Substrate-product pairs
S-Adenosyl-L-methionine / S-Adenosyl-L-homocysteine (RC00003)
L-Noradrenaline / L-Adrenaline (RC00060)

## Pathways
Tyrosine metabolism (map00350)
Metabolic pathways (map01100)

## Modules
Catecholamine biosynthesis, tyrosine => dopamine => noradrenaline => adrenaline (M00042)

This reaction is S-adenosyl-L-methionine:phenylethanolamine N-methyltransferase.
KEGG reaction R02533

## Enzymes
phenylethanolamine N-methyltransferase (EC 2.1.1.28)

## Orthologs
phenylethanolamine N-methyltransferase (PNMT, K00553): human PNMT

## Cross-references
RHEA: 25272
